SynGO synapse annotation of Rplp2
GO-CAM causal activity model. Organism: Mus musculus.
Rationale: 14/5/2018 Pim rule: NAS_CPLX_2 rationale: Polyribosomes are present in dendritic spines (PMID:12165474, electron microscopy). The ribosome is the central holoenzyme in the process of "translation (GO:0006412)". RLA2 is a generally accepted constituent of the ribosome that together with other ribosomal subunits contributes to the intrinsic activity of the ribosomal complex.. No functions of RLA2 are known independent from the ribosomal complex. Inference to term "translation (GO:0006412)" occurs_in "postsynapse (GO:0098794:)" is trivial. C_ref CC: PMID:12165474 (dendritic spine head) P_inf CC: SynGO ID #601 P_inf CC additional: - Distler et al.(2014), PMID:25211037, Table S1, prep:synapse Complex membership: RLA2 protein is a fixed member of the 60S ribosomal subunit complex. - Shown in crystal structure (PMID:28138070, see Fig.1, name: P2) - GO annotations to "structural constituent of ribosome (GO:0003735)" (ISO and IEA). Experimental description: Briefly adult mouse brains (2-16 months, 20 animals, 10 g wet weight) were homogenized ... p. 915
Gene products: Rplp2

Annotated activities:
1. activity of Rplp2 [PMID 16452087]
   part of: translation at postsynapse [PMID 16452087]